Participants:
- decan-1-ol: CHEBI:28903; formula C10H22O, charge 0; SMILES CCCCCCCCCCO
- NADP(+) [NADP(3−)]: CHEBI:58349; formula C21H25N7O17P3, charge -3; SMILES NC(=O)c1ccc[n+]([C@@H]2O[C@H](COP(=O)([O-])OP(=O)([O-])OC[C@H]3O[C@@H](n4cnc5c(N)ncnc54)[C@H](OP(=O)([O-])[O-])[C@@H]3O)[C@@H](O)[C@H]2O)c1
- decanal: CHEBI:31457; formula C10H20O, charge 0; SMILES CCCCCCCCCC=O
- NADPH [NADPH(4−)]: CHEBI:57783; formula C21H26N7O17P3, charge -4; SMILES NC(=O)C1=CN([C@@H]2O[C@H](COP(=O)([O-])OP(=O)([O-])OC[C@H]3O[C@@H](n4cnc5c(N)ncnc54)[C@H](OP(=O)([O-])[O-])[C@@H]3O)[C@@H](O)[C@H]2O)C=CC1
- H(+) [hydron]: CHEBI:15378; formula H, charge 1; SMILES [H+]
Reaction SMILES (left to right): CCCCCCCCCCO.NC(=O)C1=CC=C[N+]([C@@H]2O[C@H](COP(=O)([O-])OP(=O)([O-])OC[C@H]3O[C@@H](N4C=NC5=C4N=CN=C5N)[C@H](OP(=O)([O-])[O-])[C@@H]3O)[C@@H](O)[C@H]2O)=C1>>[H]C(=O)CCCCCCCCC.NC(=O)C1=CN([C@@H]2O[C@H](COP(=O)([O-])OP(=O)([O-])OC[C@H]3O[C@@H](N4C=NC5=C4N=CN=C5N)[C@H](OP(=O)([O-])[O-])[C@@H]3O)[C@@H](O)[C@H]2O)C=CC1.[H+]
Status: approved, chemically balanced.

Enzymes curated in Swiss-Prot (2 proteins, 2 organisms):
- Homo sapiens (Human): AKR1B10, Aldo-keto reductase family 1 member B10 (O60218; physiological direction right-to-left; experimental; PMID:36966166)
- Mus musculus (Mouse): Rdh11, Retinol dehydrogenase 11 (Q9QYF1; experimental; PMID:12807874)

Literature: PMID:12807874

These participants make up RHEA:58376: decan-1-ol + NADP(+) = decanal + NADPH + H(+)
Gene Ontology function: GO:0008106 alcohol dehydrogenase (NADP+) activity
Specific form of: a medium-chain primary fatty alcohol + NADP(+) = a medium-chain fatty aldehyde + NADPH + H(+) (RHEA:58364)
